Ligand: BACE2
Organism: Homo sapiens
Protein name: Beta-secretase 2

Receptors in cell-cell communication lists:
- APP (Amyloid-beta precursor protein): listed by NicheNet v2